SMDT1 (Homo sapiens): relations recorded in Comparative Toxicogenomics Database
Gene-to-gene relations here were derived automatically, often by joining two papers through a shared chemical. They need not mean that one gene acts on the other.

SMDT1 has its expression controlled by NOG [PMID 27188386].
SMDT1 has its state changed by AQP7 [PMID 11972053, 32406909]; AQP9 [PMID 11972053, 19341753, 32406909]; AS3MT [PMID 28537708, 32406909]; CTSL [PMID 23968587, 32406909]; GSTO1 [PMID 16930657, 32406909]; PNP [PMID 12928150, 19248796, 32406909]; SLCO1B1 [PMID 16479312, 32406909].
SMDT1 is affected by Lactic Acid [PMID 30851411]; N(alpha)-methyl-L-tryptophan [PMID 31054353]; arsenite(3-) [PMID 32406909]; atrazine [PMID 22378314]; benzo[a]pyrene [PMID 27901495]; butanal [PMID 26079696]; copper(II) sulfate [PMID 19549813]; dorsomorphin [PMID 27188386]; gold molecular entity [PMID 34973136]; ozone [PMID 35430440]; paracetamol [PMID 25704631]; sunitinib [PMID 31533062]; tunicamycin [PMID 22378314, 29453283]; valproic acid [PMID 23179753, 24383497, 25979313, 26272509, 27188386].
SMDT1 is in a complex with G3BP1.